EC 4.6.1.14: glycosylphosphatidylinositol diacylglycerol-lyase (BRENDA) (part 1 of 2)
Reaction: 6-(alpha-D-glucosaminyl)-1-phosphatidyl-1D-myo-inositol = 6-(alpha-D-glucosaminyl)-1D-myo-inositol 1,2-cyclic phosphate + 1,2-diacyl-sn-glycerol
Class: Lyases > Phosphorus-oxygen lyases > Phosphorus-oxygen lyases (only sub-subclass identified to date)
Synonyms: (glycosyl)phosphatidylinositol-specific phospholipase C, EC 3.1.4.47, glycan-phosphatidylinositol-specific phospholipase C, glycosyl inositol phospholipid anchor-hydrolyzing enzyme, glycosylphosphatidylinositol phospholipase C, glycosylphosphatidylinositol-phospholipase C, glycosylphosphatidylinositol-specific phospholipase C, glycosylphosphatidylinositol-specific phospholipase D, GPI-PC, GPI-phosphatidylinositol-phospholipase C, GPI-phospholipase C, GPI-phospholipase C polypeptide, GPI-PLC, GPI-PLC enzyme, GPI-PLCp, GPI-PLD, GPI-specific phospholipase C, phospholipase C, glycosylphosphatidylinositol, variant-surface-glycoprotein phospholipase C, variant-surface-glycoprotein-1,2-didecanoyl-sn-phosphatidylinositol inositolphosphohydrolase, VSG-lipase

Protein:
- Trypanosoma brucei, Trypanosoma brucei 427, Mus musculus, Rattus norvegicus, Saccharomyces cerevisiae, Bacillus cereus, Trypanosoma congolense [Fox 1986, Fouchier 1990, Müller 2000, Müller 1994, Mensa-Wilmot 1995, Rolin 1996, Webb 1997, Buetikofer 1996, Carnall 1997, Carrington 1998, Rashid 1999, Armah 1999, Ochatt 1999, Armah 2000, Paturiaux-Hanocq 2000, Müller 2005, Zheng 2004, Gruszynski 2006, Subramanya 2006, Mueller 2008, Davies 2010, Xing 2010, Sunter 2013]
- 427 and RUMP528; Trypanosoma brucei [Subramanya 2009]
- ILTat 1.3, isolated from blood of Swiss mice or Wistar rats; Trypanosoma brucei [Hereld 1986]
- peanut; Arachis hypogaea [Butikofer 1993, Buetikofer 1996]
- protozoan parasite; Trypanosoma brucei [Morris 1995]
- strain ILTat 1.3, strain 427 and strain AnTat 1.1; Trypanosoma brucei [Subramanya 2010]
- GDPD2 (Q9HCC8) (isoform GDE3, cf. EC 3.1.4.43); Homo sapiens [Van Veen 2017]

Natural substrates and products:
- GPI-PLC is a signalling enzyme, and DAG is a second messenger for GPI-PLC. Its enzyme activity is important for stimulating uptake of transferrin; Trypanosoma brucei [Subramanya 2009]
- enzyme exhibits substantial specificity for molecules containing glycosylated phosphatidylinositol; Trypanosoma brucei, Trypanosoma brucei 427 [Fox 1986]
- 6-(alpha-D-glucosaminyl)-1-phosphatidyl-1D-myo-inositol -> 6-(alpha-D-glucosaminyl)-1D-myo-inositol 1,2-cyclic phosphate + 1,2-diacyl-sn-glycerol; Rattus norvegicus, Trypanosoma brucei, Bacillus cereus [Müller 2005, Zheng 2004, Gruszynski 2006]

Substrates and products:
- [32P]phosphatidylinositol-4-phosphate, [32P]phosphatidylinositol 4,5-bisphosphate or [3H]phosphatidylcholine are not significantly hydrolyzed by the GPI-PLC; Trypanosoma brucei, Trypanosoma brucei 427 [Fox 1986]
- does not digest glycolipid Z and glycolipid C; Trypanosoma brucei, Trypanosoma brucei 427 [Subramanya 2006]
- glucosaminyl(alpha1-, 6)inositol is the crucial glycan moiety for substrate recognition; Trypanosoma brucei [Morris 1995]
- hippocampal detergent-resistant membranes: alpha2beta subunits of voltage-gated calcium channels, alpha2delta-1, alpha2delt-2, and alpha2delt-3, show all properties expected of GPI-anchored proteins, which are substrates for GPI-PLC; Trypanosoma brucei [Davies 2010]
- no substrate is 1-stearoyl-2-arachidonoyl-sn-phosphatidylinositol; Trypanosoma brucei [Hereld 1986]
- no substrates are phosphatidylcholine, phosphatidylserine, phosphatidylinositol 4-monophosphate, phosphatidylinositol 4,5-bisphosphate; Arachis hypogaea [Butikofer 1993]
- 1,2-dimyristoyl-sn-phosphatidylinositol + H2O -> ? (poor substrate); Trypanosoma brucei [Hereld 1986]
- 6-(alpha-D-glucosaminyl)-1-phosphatidyl-1D-myo-inositol -> 6-(alpha-D-glucosaminyl)-1D-myo-inositol 1,2-cyclic phosphate + 1,2-diacyl-sn-glycerol (the assay contains acetylcholinesterase); Rattus norvegicus [Müller 2005]
- acetylcholinesterase -> soluble acetylcholinesterase + 1,2-diacylglycerol; Trypanosoma brucei [Carrington 1998]
- acetylcholinesterase -> soluble acetylcholinesterase + 1,2-diacylglycerol (isolated from bovine erythrocytes, does not act on membrane-bound forms but hydrolyzes the membrane-anchor from solubilized substrate); Arachis hypogaea [Butikofer 1993]
- dimyristyl-P + H2O -> ?; Trypanosoma brucei [Fox 1986]
- glycolipid A -> ? (is cleaved when Trypanosoma brucei encounters a mildly alkaline or hypotonic extracellular environment); Trypanosoma brucei, Trypanosoma brucei 427 [Subramanya 2006]
- glycolipid Y -> ?; Trypanosoma brucei, Trypanosoma brucei 427 [Subramanya 2006]
- glycosylated phosphatidylinositol + H2O -> ?; Trypanosoma brucei [Fox 1986]
- glycosylphosphatidylinositol-anchored protein -> ?; Mus musculus [Xing 2010]
- lipid A -> ? (biological precursor of variant-surface-glycoprotein glycolipid); Trypanosoma brucei [Hereld 1986]
- membrane form variant surface glycoprotein + H2O -> soluble variant surface glycoprotein + sn-1,2-dimyristoylglycerol (mfVSG, enzyme catalyzes the conversion of membrane form variant surface glycoproteins to soluble variant surface glycoproteins, with the release of sn-1,2-dimyristylglycerol); Trypanosoma brucei [Fox 1986]
- myristate-labeled variant-surface-glycoprotein -> ?; Trypanosoma brucei [Rashid 1999]
- phosphatidylinositol -> inositol 1,2-cyclic phosphate + inositol phosphate; Arachis hypogaea, Trypanosoma brucei [Butikofer 1993, Buetikofer 1996, Carrington 1998, Ochatt 1999]
- phosphatidylinositol -> inositol 1,2-cyclic phosphate + inositol phosphate (at 0.005 mM phosphatidylinositol, hydrolysis is maximal at 0.005% Triton X-100, at 1 mM phosphatidylinositol hydrolysis is maximal at 0.05% Triton X-100); Trypanosoma brucei [Buetikofer 1996]
- phosphatidylinositol -> inositol 1,2-cyclic phosphate + inositol phosphate (very poor substrate); Trypanosoma brucei [Morris 1995]
- pronase fragment + H2O -> ? (aspartylethanolamine-glycolipid moiety of mfVSG); Trypanosoma brucei [Fox 1986]
- pronase fragment of mfVSG + H2O -> ? (contains only the terminal amino acid and the glycolipid anchor); Trypanosoma brucei [Fox 1986]
- variant surface glycoprotein -> ? (on exposure to mild alkali); Trypanosoma brucei, Trypanosoma brucei 427 [Subramanya 2006]
- variant-surface-glycoprotein -> 1,2-didecanoylglycerol + soluble variant-surface-glycoprotein; Rattus norvegicus, Saccharomyces cerevisiae, Trypanosoma brucei, Arachis hypogaea [Müller 2000, Müller 1994, Mensa-Wilmot 1995, Webb 1997, Buetikofer 1996, Carnall 1997, Carrington 1998, Rashid 1999, Armah 1999, Ochatt 1999, Armah 2000, Paturiaux-Hanocq 2000]
- variant-surface-glycoprotein -> 1,2-didecanoylglycerol + soluble variant-surface-glycoprotein (enzyme activity is stimulated by acid-treatment of the cells); Trypanosoma brucei [Rolin 1996]
- variant-surface-glycoprotein -> 1,2-didecanoylglycerol + soluble variant-surface-glycoprotein (highly specific); Mus musculus [Fouchier 1990]
- variant-surface-glycoprotein -> 1,2-didecanoylglycerol + soluble variant-surface-glycoprotein (highly specific; product: i.e. 1,2-dimyristoylglycerol); Trypanosoma brucei [Hereld 1986]
- variant-surface-glycoprotein -> 1,2-didecanoylglycerol + soluble variant-surface-glycoprotein (isolated from Trypanosoma brucei); Arachis hypogaea [Butikofer 1993]
- variant-surface-glycoprotein -> 1,2-didecanoylglycerol + soluble variant-surface-glycoprotein (isolated from Trypanosoma equiperdum BoTat-1); Mus musculus [Fouchier 1990]
- variant-surface-glycoprotein -> 1,2-didecanoylglycerol + soluble variant-surface-glycoprotein (peanut enzyme does not act on membrane-bound forms but hydrolyzes the membrane-anchor from solubilized substrate); Arachis hypogaea [Butikofer 1993]
- variant-surface-glycoprotein -> 1,2-didecanoylglycerol + soluble variant-surface-glycoprotein (phospholipase C-type hydrolysis; product: i.e. 1,2-dimyristoylglycerol); Trypanosoma brucei [Hereld 1986]
- variant-surface-glycoprotein -> 1,2-didecanoylglycerol + soluble variant-surface-glycoprotein (product: i.e. 1,2-dimyristoylglycerol); Trypanosoma brucei [Morris 1995]
- variant-surface-glycoprotein -> 1,2-didecanoylglycerol + soluble variant-surface-glycoprotein (substrate is tethered to cell membrane by glycolipid moiety containing 1,2-dimyristoyl-sn-phosphatidylinositol; product: i.e. 1,2-dimyristoylglycerol); Trypanosoma brucei [Hereld 1986]

Metals and ions:
- calcium-independent; Trypanosoma brucei [Fox 1986]
- Ca2+ (activation, Mg2+ cannot replace Ca2+); Arachis hypogaea [Butikofer 1993]
- Ca2+ (not); Trypanosoma brucei [Hereld 1986]
- Hg2+ (10 microM 100% inhibition, 1 microM 67% activity left); Trypanosoma brucei [Fox 1986]
- Zn2+ (100 microM 100% inhibition, 10 microM 59% activity left); Trypanosoma brucei [Fox 1986]

Activators (+):
- 2 enzyme forms differing in pH-optima and response to stimulation by butanol and deoxycholate; Mus musculus [Fouchier 1990]
- no activation by aminoglycoside antibiotic geneticin (G418); Trypanosoma brucei [Morris 1995]
- reactive oxygen species (ROS) mediates GPI-PLC activation; Rattus norvegicus [Mueller 2008]
- butanol (activation, 2% v/v, acidic enzyme form, not neutral enzyme form); Mus musculus [Fouchier 1990]
- deoxycholate (activation, 0.5-1 mg/ml, neutral enzyme form, not acidic enzyme form, inhibits above 1 mg/ml); Mus musculus [Fouchier 1990]
- dithiothreitol (enzyme activity shows marked stimulation in the presence of the thiol-reducing agent, DTT); Trypanosoma brucei [Fox 1986]
- DTT (activation, 0.025 M); Trypanosoma brucei [Hereld 1986]
- EDTA (activation, 5 mM); Trypanosoma brucei [Hereld 1986]
- EGTA; Trypanosoma brucei [Fox 1986]
- EGTA (activation, 5 mM); Trypanosoma brucei [Hereld 1986]
- glibenclamide; Rattus norvegicus [Mueller 2008]
- glimepiride; Rattus norvegicus [Mueller 2008]
- glimepiride M1; Rattus norvegicus [Mueller 2008]
- palmitate; Rattus norvegicus [Mueller 2008]
- Triton X-100 (activation, above critical micelle concentration, inhibition from 0.05% to 0.5%); Arachis hypogaea [Butikofer 1993]

Inhibitors (-):
- low inhibition by 2-deoxy-2-fluoro-scyllo-inositol-1-O-dodecyl-phosphonic acid (GPI-1793) and very low inhibition by myo-inositol-1-O-dodecylphosphonic acid methylester (GPI-2349); Rattus norvegicus [Müller 2005]
- no inhibition by 1,10-phenanthroline; Arachis hypogaea [Butikofer 1993]
- no inhibition by IAA; Trypanosoma brucei [Hereld 1986]
- no inhibition by Mn2+; Mus musculus [Fouchier 1990]
- no inhibition by palmitate, myristate, phosphatidylethanolamine, inositol 1-phosphate, N-acetylglucosamine, ethanolamine, inositol, glucosamine, mannose, glucosaminyl-alpha-1,6-2-deoxy-D-myo-inositol 1-phosphate (i.e. VP-612L), glucosaminyl-alpha-1,6-2-deoxy-L-myo-inositol (i.e. VP-614L); Trypanosoma brucei [Morris 1995]
- 2-deoxy-2-fluoro-scyllo-inositol-1-O-dodecyl-phosphonic acid (GPI-1793); Bacillus cereus, Trypanosoma brucei [Müller 2005]
- Ca2+ (activity of GPI-PLC exhibited small but significant inhibition in the presence of calcium ions, 70% activity left); Trypanosoma brucei [Fox 1986]
- Ca2+ (weak, 5 mM); Trypanosoma brucei [Hereld 1986]
- cetrimide (i.e. alkyltrimethylammonium bromide, 0.3 mg/ml, neutral enzyme form); Mus musculus [Fouchier 1990]
- deoxycholate (neutral enzyme form, above 1 mg/ml, activation at 0.5-1 mg/ml); Mus musculus [Fouchier 1990]
- EDTA; Arachis hypogaea [Butikofer 1993]
- EGTA; Arachis hypogaea [Butikofer 1993]
- EGTA (Ca2+ reverses, only acidic, not neutral enzyme form); Mus musculus [Fouchier 1990]
- Glucosaminyl-alpha-1,6-2-deoxy-D-myo-inositol (i.e. compound VP-615L, more effective than VP-606L); Trypanosoma brucei [Morris 1995]
- Glucosaminyl-alpha-1,6-D-myo-inositol (i.e. compound VP-606L or 6-O-(2-amino-2-deoxy-alpha-D-glucopyranosyl)-D-myo-inositol); Trypanosoma brucei [Morris 1995]
- Glucosaminyl-alpha-1,6-D-myo-inositol 1,2-cyclic phosphate (i.e. compound VP-601L, product inhibition); Trypanosoma brucei [Morris 1995]
- Glucosaminyl-alpha-1,6-D-myo-inositol 1-dodecylphosphonate (i.e. compound VP-604L); Trypanosoma brucei [Morris 1995]
- Glucosaminyl-alpha-1,6-D-myo-inositol 1-hexylphosphonate (i.e. compound VFT-2); Trypanosoma brucei [Morris 1995]
- glucosaminyl-alpha-1,6-D-myo-inositol 1-phosphate (i.e. compound VP-600L); Trypanosoma brucei [Morris 1995]
- Hg2+ (10 microM 100% inhibition, 1 microM 67% activity left); Trypanosoma brucei [Fox 1986]
- Inositol 1-dodecylphosphonate (i.e. compound VP-602L); Trypanosoma brucei [Morris 1995]
- KCl (0.125 M); Trypanosoma brucei [Hereld 1986]
- Mannosyl-alpha-1,4-glucosaminyl-alpha-1,6-D-myo-inositol (i.e. O-alpha-D-mannopyranosyl-1,4-O-2-amino-2-deoxy-alpha-D-glucopyranosyl-1,6-D-myo-inositol); Trypanosoma brucei [Morris 1995]
- Mg2+ (weak, 5 mM); Trypanosoma brucei [Hereld 1986]
- myo-inositol-1,2-cyclo-dodecyl-phosphonic acid (GPI-2350); Bacillus cereus, Rattus norvegicus, Trypanosoma brucei [Müller 2005]
- myo-inositol-1-O-dodecylphosphonic acid methylester (GPI-2349); Trypanosoma brucei [Müller 2005]
- N-(N,N-Dimethylcarbamyl)-glucosaminyl-alpha-1,6-D-myo-inositol (i.e. compound VC-109B, less effective than VP-606L); Trypanosoma brucei [Morris 1995]
- N-Acetylglucosaminyl-alpha-1,6-D-myo-inositol (i.e. compound VC-105B, weak); Trypanosoma brucei [Morris 1995]
- Na3VO4; Arachis hypogaea [Butikofer 1993]
- NaCl (0.125 M); Trypanosoma brucei [Hereld 1986]
- NaF; Arachis hypogaea [Butikofer 1993]
- NEM (5 mM); Trypanosoma brucei [Hereld 1986]
- NH4Cl (0.125 M); Trypanosoma brucei [Hereld 1986]
- Nonidet P-40 (above 0.1% w/v, neutral enzyme form); Mus musculus [Fouchier 1990]
- p-chloromercuriphenylsulfonic acid; Arachis hypogaea, Trypanosoma brucei [Butikofer 1993, Buetikofer 1996, Carnall 1997]
- p-chloromercuriphenylsulfonic acid (strong, 5 mM); Trypanosoma brucei [Hereld 1986]
- phosphatidylcholine (weak); Trypanosoma brucei [Morris 1995]
- phosphatidylglycerol; Trypanosoma brucei [Morris 1995]
- phosphatidylinositol; Trypanosoma brucei [Morris 1995]
- phosphatidylserine; Trypanosoma brucei [Morris 1995]
- propanolol; Arachis hypogaea [Butikofer 1993]
- sulfhydryl reagents; Trypanosoma brucei [Hereld 1986]
- Triton X-100 (0.05-0.5%, activation at 0.02%); Arachis hypogaea [Butikofer 1993]
- Zn2+; Arachis hypogaea, Trypanosoma brucei [Butikofer 1993, Carnall 1997]
- Zn2+ (100 microM 100% inhibition, 10 microM 59% activity left); Trypanosoma brucei [Fox 1986]
- Zn2+ (strong, 5 mM); Trypanosoma brucei [Hereld 1986]

Ki:
- 0.0006 mM for myo-inositol-1,2-cyclo-dodecyl-phosphonic acid; Rattus norvegicus [Müller 2005]

KM:
- 0.0003 mM for myristate-labeled variant-surface-glycoprotein (37°C, pH 8, 50 mM sodium phosphate, Q81N); Trypanosoma brucei [Rashid 1999]
- 0.0004-0.0007 mM for Variant-surface-glycoprotein (pH 8); Trypanosoma brucei [Carnall 1997]
- 0.0005 mM for myristate-labeled variant-surface-glycoprotein (37°C, pH 8, 50 mM sodium phosphate, wild-type); Trypanosoma brucei [Rashid 1999]
- 0.0008 mM for Acetylcholinesterase; Trypanosoma brucei [Carrington 1998]
- 0.0011 mM for myristate-labeled variant-surface-glycoprotein (37°C, pH 8, wild-type); Trypanosoma brucei [Rashid 1999]
- 0.0017-0.002 mM for Variant-surface-glycoprotein (37°C, deacylated enzyme); Trypanosoma brucei [Armah 1999]
- 0.0018 mM for myristate-labeled variant-surface-glycoprotein (37°C, pH 8, C80A); Trypanosoma brucei [Rashid 1999]
- 0.0021 mM for myristate-labeled variant-surface-glycoprotein (37°C, pH 8, C80T); Trypanosoma brucei [Rashid 1999]
- 0.0026-0.0027 mM for Variant-surface-glycoprotein (37°C, acylated enzyme); Trypanosoma brucei [Armah 1999]
- 0.037 mM for phosphatidylinositol; Trypanosoma brucei [Carrington 1998]

kcat:
- 0.65-1.48 s-1 for Variant-surface-glycoprotein (37°C, deacylated enzyme); Trypanosoma brucei [Armah 1999]
- 19.8-27.3 s-1 for Variant-surface-glycoprotein (37°C, acylated enzyme); Trypanosoma brucei [Armah 1999]

Specific activity:
- in high cholesterol-containing detergent-soluble glycolipid-enriched membrane microdomains: 488% of the activity measured in plasma membranes, in low cholesterol-containing detergent-soluble glycolipid-enriched membrane microdomains: 141% of the activity measured in plasma membranes, in non-detergent-soluble glycolipid-enriched membrane microdomains: 29% of the activity measured in plasma membranes; Rattus norvegicus [Müller 2005]
- 0.00245 µmol/min/mg (last purification step, PI-Sepharose); Trypanosoma brucei [Fox 1986]
- 0.45 µmol/min/mg; Trypanosoma brucei [Carnall 1997]
- 1.59 µmol/min/mg (Mono P fraction); Trypanosoma brucei [Mensa-Wilmot 1995]
- 1100000 µmol/min/mg (wild-type); Trypanosoma brucei [Rashid 1999]
- 11000000 µmol/min/mg (concentrated CM-Sephadex pool); Trypanosoma brucei [Hereld 1986]
- 2000 µmol/min/mg (Q81E); Trypanosoma brucei [Rashid 1999]
- 280000 µmol/min/mg (C80A); Trypanosoma brucei [Rashid 1999]
- 3500000 µmol/min/mg (C80T); Trypanosoma brucei [Rashid 1999]
- 652 µmol/min/mg; Trypanosoma brucei [Zheng 2004]
- 9000 µmol/min/mg (Q81N); Trypanosoma brucei [Rashid 1999]

Function:
- malfunction (loss of GPI-phospholipase C polypeptide is associated with sustained replication of nascent procyclics); Trypanosoma brucei [Subramanya 2010]
- physiological function (GDE3 cleaves and releases urokinase receptor from its glycosylphosphatidylinositol-anchor with consequent loss of function. GDE3 overexpression depletes urokinase receptor uPAR from distinct basolateral membrane domains in breast cancer cells, resulting in a less transformed phenotype, it slows tumor growth in a xenograft model and correlates with prolonged survival in patients); Homo sapiens [Van Veen 2017]
- physiological function (glycosylphosphatidylinositol phospholipase C is a virulence factor that releases variant surface glycoprotein from dying cells); Trypanosoma brucei, Trypanosoma congolense [Sunter 2013]
- physiological function (glycosylphosphatidylinositol-specific phospholipase D (GPI-PLD) specifically cleaves glycosylphosphatidylinositol-anchored proteins from cell membranes. Reduction of GPI-anchored proteins on cell membranes by over expression of GPI-PLD results in significant inhibition of intracellular Ca2+ mobilization and ERK1/2 phosphorylation in response to oscillatory fluid flow); Mus musculus [Xing 2010]
- physiological function (in monomorphic ILTat 1.3 strain, total GPI-phospholipase C polypeptide enzyme activity (per cell) remains constant for 72 h after initiation of transformation. GPI-phospholipase C polypeptide remains in AnTat 1.1 through differentiation, when variant surface glycoprotein is lost and procyclin is expressed on the cell surface); Trypanosoma brucei [Subramanya 2010]

Expression:
- down-regulated (during differentiation of bloodstream to insect stage (procyclic), translation GPI-phospholipase C polypeptide mRNA ceases within 8 h of initiating transformation. Reduction of GPI-PLCp in early-stage procyclics is linked to parasite replication); Trypanosoma brucei [Subramanya 2010]
- up-regulated (expression of GPI-phospholipase C polypeptide in the parasite is restricted to the bloodstream form. Nascent procyclics contain 400fold more GPI-phospholipase C polypeptide than established insect stage. GPI-PLCp is retained in strains that fail to replicate after differentiation of the bloodstream to the procyclic form); Trypanosoma brucei [Subramanya 2010]

Localisation:
- GPI-PLC is not detected at endosomes; Trypanosoma brucei [Subramanya 2009]
- endo-lysosomal system, wild-type, endosomal GPI-PLC from Trypanosoma brucei causes a deficiency of protein glycosylphosphatidylinositols in Leishmania major; Trypanosoma brucei [Zheng 2004]
- subcellular localization in mouse brain membranes; Mus musculus [Fouchier 1990]
- cytoplasmic membrane (neutral enzyme form); Mus musculus [Fouchier 1990]
- endoplasmic reticulum (Cys347 is part of a peptide motif required for post-translational targeting of GPI-PLC to the endoplasmic reticulum); Trypanosoma brucei [Subramanya 2006]
- glycosome (in case of mutations on the endosome targeting motif, glycosomal GPI-PLC from Trypanosoma brucei fails to produce the glycosylphosphatidylinositol deficiency in Leishmania major); Trypanosoma brucei [Zheng 2004]
- lysosome (predominantly acidic enzyme form); Mus musculus [Fouchier 1990]
- membrane; Trypanosoma brucei, Mus musculus, Homo sapiens [Hereld 1986, Fouchier 1990, Van Veen 2017]
- membrane (GPI-PLC is an integral membrane protein); Trypanosoma brucei [Fox 1986]
- peroxisome (enzyme is translocated from glycosomes to the endoplasmic reticulum when cells are treated with mild alkaline or hypo-osmotic conditions); Trypanosoma brucei [Subramanya 2006]
- plasma membrane; Rattus norvegicus, Trypanosoma brucei, Trypanosoma congolense [Müller 2005, Sunter 2013]
- spheroplast; Saccharomyces cerevisiae [Müller 2000]

Source tissue:
- bloodstream-form Trypanosoma brucei RUMP528 (GPI-PLC-/-); Trypanosoma brucei [Subramanya 2009]
- adipocyte; Rattus norvegicus [Müller 2000, Müller 1994, Müller 2005, Mueller 2008]
- blood; Trypanosoma brucei [Subramanya 2010]
- brain; Mus musculus [Fouchier 1990]
- flagellum; Trypanosoma brucei, Trypanosoma congolense [Sunter 2013]
- MC3T3-E1 cell; Mus musculus [Xing 2010]
- myelin (neutral enzyme form); Mus musculus [Fouchier 1990]
- osteoblast; Mus musculus [Xing 2010]
- seed (dry); Arachis hypogaea [Butikofer 1993]

Post-translational modification:
- side-chain modification; Trypanosoma brucei [Paturiaux-Hanocq 2000]
- side-chain modification (co- and posttranslational thioacylation with myristate and palmitate); Trypanosoma brucei [Armah 1999]

Variants:
- PLC elimination construct, which yielded in a PLC null-mutant; Trypanosoma brucei [Webb 1997, Carrington 1998]
- generation of conditional knock-out bloodstraem forms; Trypanosoma brucei [Ochatt 1999]
- strain RUMP528, mutant GPI-PLC-/- cells, only 10% loss of alpha-toxin signal in cells exposed to hypo-osmotic buffer; Trypanosoma brucei [Subramanya 2006]
- tetracyclin-inducible GPIPLC-gene, in conditional knock-out bloodstream forms and in procyclic cell line; Trypanosoma brucei [Ochatt 1999]
- C184A (activity is not effected); Trypanosoma brucei [Rashid 1999]
- C184A (exhibits activity in the range detected for the unmutated protein, deficiency of cell-associated gp63, localization in endo-lysosome); Trypanosoma brucei [Zheng 2004]
- C184A (exhibits properties indistinguishable from the unmutated enzyme, in exiting glycosomes after exposure to pH 9.1 or hypotonic buffer); Trypanosoma brucei [Subramanya 2006]
- C184S (fully active in vitro and still susceptible to p-chloromercuriphenylsulfonic acid); Trypanosoma brucei [Carnall 1997, Carrington 1998]
- C24A (exhibits properties indistinguishable from the unmutated enzyme, in exiting glycosomes after exposure to pH 9.1 or hypotonic buffer); Trypanosoma brucei [Subramanya 2006]
- C24S (fully active in vitro and still susceptible to p-chloromercuriphenylsulfonic acid); Trypanosoma brucei [Carnall 1997, Carrington 1998]
- C269-270-273S (33% activity of wild-type enzyme); Trypanosoma brucei [Rashid 1999]
- C269C/C270S/C273S (exhibits activity in the range detected for the unmutated protein, localization in glycosome); Trypanosoma brucei [Zheng 2004]
- C269S (fully active in vitro and still susceptible to p-chloromercuriphenylsulfonic acid); Trypanosoma brucei [Carnall 1997, Carrington 1998]
- C269S/C270S (exhibits activity in the range detected for the unmutated protein, localization in glycosome); Trypanosoma brucei [Zheng 2004]
- C269S/C270S (exhibits properties indistinguishable from the unmutated enzyme, in exiting glycosomes after exposure to pH 9.1 or hypotonic buffer); Trypanosoma brucei [Subramanya 2006]
- C269S/C270S/C273S (exhibits properties indistinguishable from the unmutated enzyme, in exiting glycosomes after exposure to pH 9.1 or hypotonic buffer); Trypanosoma brucei [Subramanya 2006]
- C269S/C273S (exhibits activity in the range detected for the unmutated protein, localization in glycosome); Trypanosoma brucei [Zheng 2004]
- C269S/C273S (exhibits properties indistinguishable from the unmutated enzyme, in exiting glycosomes after exposure to pH 9.1 or hypotonic buffer); Trypanosoma brucei [Subramanya 2006]
- C270S (fully active in vitro and still susceptible to p-chloromercuriphenylsulfonic acid); Trypanosoma brucei [Carnall 1997, Carrington 1998]
- C270S/C273S (exhibits activity in the range detected for the unmutated protein, localization in glycosome); Trypanosoma brucei [Zheng 2004]
- C270S/C273S (exhibits properties indistinguishable from the unmutated enzyme, in exiting glycosomes after exposure to pH 9.1 or hypotonic buffer); Trypanosoma brucei [Subramanya 2006]
- C273S (fully active in vitro and still susceptible to p-chloromercuriphenylsulfonic acid); Trypanosoma brucei [Carnall 1997, Carrington 1998]
- C332A (exhibits properties indistinguishable from the unmutated enzyme, in exiting glycosomes after exposure to pH 9.1 or hypotonic buffer); Trypanosoma brucei [Subramanya 2006]
- C332S (fully active in vitro and still susceptible to p-chloromercuriphenylsulfonic acid); Trypanosoma brucei [Carnall 1997, Carrington 1998]
- C347A (can not exit glycosomes after treatment of cells expressing the protein with mild base or hypo-osmotic buffer); Trypanosoma brucei [Subramanya 2006]
- C347A (exhibits activity in the range detected for the unmutated protein, deficiency of cell-associated gp63, localization in endo-lysosome); Trypanosoma brucei [Zheng 2004]
- C347S (fully active in vitro and still susceptible to p-chloromercuriphenylsulfonic acid); Trypanosoma brucei [Carnall 1997, Carrington 1998]
- C80A (33% activity of wild-type enzyme, resistant to p-chloromercuriphenylsulfonic acid); Trypanosoma brucei [Rashid 1999]
- C80A (exhibits activity in the range detected for the unmutated protein, localization in glycosome); Trypanosoma brucei [Zheng 2004]
- C80A (exhibits properties indistinguishable from the unmutated enzyme, in exiting glycosomes after exposure to pH 9.1 or hypotonic buffer); Trypanosoma brucei [Subramanya 2006]
- C80F (enzyme is inactive); Trypanosoma brucei [Rashid 1999]
- C80S (fully active in vitro and still susceptible to p-chloromercuriphenylsulfonic acid); Trypanosoma brucei [Carnall 1997, Carrington 1998]
- C80T (33% activity of wild-type enzyme, resistant to p-chloromercuriphenylsulfonic acid); Trypanosoma brucei [Rashid 1999]
- H34Q (enzyme is totally inactive); Trypanosoma brucei [Carnall 1997, Carrington 1998]
- Q81A (enzyme is inactive); Trypanosoma brucei [Rashid 1999]
- Q81E (enzyme is inactive); Trypanosoma brucei [Rashid 1999]
- Q81G (enzyme is inactive); Trypanosoma brucei [Rashid 1999]
- Q81K (enzyme is inactive); Trypanosoma brucei [Rashid 1999]
- Q81L (catalytically inactive mutant); Trypanosoma brucei [Subramanya 2009]
- Q81L (enzyme is inactive); Trypanosoma brucei [Rashid 1999]
- Q81L (fails to cleave glycosylphosphatidylinositols despite being transported from glycosomes to the endoplasmic reticulum after hypoosmotic or mild alkaline treatment of parasites, lacks enzyme activity); Trypanosoma brucei [Subramanya 2006]
- Q81L (inactive); Trypanosoma brucei [Zheng 2004]
- Q81N (specific activity is 500fold decreased); Trypanosoma brucei [Rashid 1999]

References:
[Fox 1986] Fox, J.A.; Duszenko, M.; Ferguson, M.A.J.; Low, M.G.; Cross, G.A.M. Purification and characterization of a novel glycan-phosphatidylinositol-specific phospholipase C from Trypanosoma brucei (1986), J. Biol. Chem., 261, 15767-15771.
[Hereld 1986] Hereld, D.; Krakow, J.L.; Bangs, J.D.; Hart, G.W.; Englund, P.T. A phospholipase C from Trypanosoma brucei which selectively cleaves the glycolipid on the variant surface glycoprotein (1986), J. Biol. Chem., 261, 13813-13819.
[Fouchier 1990] Fouchier, F.; Baltz, T.; Rougon, G. Identification of glycosylphosphatidylinositol-specific phospholipases C in mouse brain membranes (1990), Biochem. J., 269, 321-327.
[Morris 1995] Morris, J.C.; Ping-Sheng, L.; Shen, T.Y.; Mensa-Wilmot, K. Glycan requirements of glycosylphosphatidylinositol phospholipase C from Trypanosoma brucei. Glucosaminylinositol derivatives inhibit phosphatidylinositol phospholipase C (1995), J. Biol. Chem., 270, 2517-2524.
[Butikofer 1993] Butikofer, P.; Brodbeck, U. Partial purification and characterization of a (glycosyl) inositol phospholipid-specific phospholipase C from peanut (1993), J. Biol. Chem., 268, 17794-17802.
[Müller 2000] Müller, G.; Grey, S.; Jung, C.; Bandlow, W. Insulin-like signaling in yeast: modulation of protein phosphatase 2A, protein kinase A, cAMP-specific phosphodiesterase, and glycosyl-phosphatidylinositol-specific phospholipase C activities (2000), Biochemistry, 39, 1475-1488.
[Müller 1994] Müller, G.; Deary, E.A.; Korndörfer, A.; Bandlow, W. Stimulation of a glycosyl-phosphatidylinositol-specific phospholipase by insulin and the sulfonylurea, glimepiride, in rat adipocytes depends on increased glucose transport (1994), J. Cell Biol., 126, 1267-1276.
[Mensa-Wilmot 1995] Mensa-Wilmot, K.; Morris, J.C.; Al-Qahtani, A.; Englund, P.T. Purification and use of recombinant glycosylphosphatidylinositol-phospholipase C (1995), Methods Enzymol., 250, 641-655.
[Rolin 1996] Rolin, S.; Hanocq-Quertier, J.; Paturiaux-Hanocq, F.; Nolan, D.; Salmon, D.; Webb, H.; Carrington, M.; Voorheis, P.; Pays, E. Simultaneous but independent activation of adenylate cyclase and glycosylphosphatidylinositol-phospholipase C under stress conditions in Trypanosoma brucei (1996), J. Biol. Chem., 271, 10844-10852.
[Webb 1997] Webb, H.; Carnall, N.; Vanhamme, L.; Rolin, S.; Van Den Abbeele, J.; Welburn, S.; Pays, E.; Carrington, M. The GPI-phospholipase C of Trypanosoma brucei is nonessential but influences parasitemia in mice (1997), J. Cell. Biol., 139, 103-114.
[Buetikofer 1996] Buetikofer, P.; Boschung, M.; Brodbeck, U.; Menon, A.K. Phosphatidylinositol hydrolysis by Trypanosoma brucei glycosylphosphatidylinositol phospholipase C (1996), J. Biol. Chem., 271, 15533-15541.
[Carnall 1997] Carnall, N.; Webb, H.; Carrington, M. Mutagenesis study of the glycosylphosphatidylinositol phospholipase C of Trypanosoma brucei (1997), Mol. Biochem. Parasitol., 90, 423-432.
[Carrington 1998] Carrington, M.; Carnall, N.; Crow, M.S.; Gaud, A.; Redpath, M.B.; Wasunna, C.L.; Webb, H. The properties and function of the glycosylphosphatidylinositol-phospholipase C in Trypanosoma brucei (1998), Mol. Biochem. Parasitol., 91, 153-164.
[Rashid 1999] Rashid, M.B.; Russell, M.; Mensa-Wilmot, K. Roles of Gln81 and Cys80 in catalysis by glycosylphosphatidylinositol-phospholipase C from Trypanosoma brucei (1999), Eur. J. Biochem., 264, 914-920.
[Armah 1999] Armah, D.A.; Mensa-Wilmot, K. S-myristoylation of a glycosylphosphatidylinositol-specific phospholipase C in Trypanosoma brucei (1999), J. Biol. Chem., 274, 5931-5938.
[Ochatt 1999] Ochatt, C.M.; Buetikofer, P.; Navarro, M.; Wirtz, E.; Boschung, M.; Armah, D.; Cross, G.A. Conditional expression of glycosylphosphatidylinositol phospholipase C in Trypanosoma brucei (1999), Mol. Biochem. Parasitol., 103, 35-48.
[Armah 2000] Armah, D.A.; Mensa-Wilmot, K. Tetramerization of glycosylphosphatidylinositol-specific phospholipase C from Trypanosoma brucei (2000), J. Biol. Chem., 275, 19334-19342.
[Paturiaux-Hanocq 2000] Paturiaux-Hanocq, F.; Hanocq-Quertier, J.; de Almeida, M.L.; Nolan, D.P.; Pays, A.; Vanhamme, L.; Van den Abbeele, J.; Wasunna, C.L.; Carrington, M.; Pays, E. A role for the dynamic acylation of a cluster of cysteine residues in regulating the activity of the glycosylphosphatidylinositol-specific phospholipase C of Trypanosoma brucei (2000), J. Biol. Chem., 275, 12147-12155.
[Müller 2005] Müller, G.; Schulz, A.; Wied, S.; Frick, W. Regulation of lipid raft proteins by glimepiride- and insulin-induced glycosylphosphatidylinositol-specific phospholipase C in rat adipocytes (2005), Biochem. Pharmacol., 69, 761-780.
[Zheng 2004] Zheng, Z.; Butler, K.D.; Tweten, R.K.; Mensa-Wilmot, K. Endosomes, glycosomes, and glycosylphosphatidylinositol catabolism in Leishmania major (2004), J. Biol. Chem., 279, 42106-42113.
[Gruszynski 2006] Gruszynski, A.E.; van Deursen, F.J.; Albareda, M.C.; Best, A.; Chaudhary, K.; Cliffe, L.J.; Del Rio, L.; Dunn, J.D.; Ellis, L.; Evans, K.J.; Figueiredo, J.M.; Malmquist, N.A.; Omosun, Y.; Palenchar, J.B.; Prickett, S.; Punkosdy, G.A.; van Dooren, G.; Wang, Q.; Menon, A.K.; Matthews, K.R.; Bangs, J.D. Regulation of surface coat exchange by differentiating African trypanosomes (2006), Mol. Biochem. Parasitol., 147, 211-223.
[Subramanya 2006] Subramanya, S.; Mensa-Wilmot, K. Regulated cleavage of intracellular glycosylphosphatidylinositol in a trypanosome. Peroxisome-to-endoplasmic reticulum translocation of a phospholipase C (2006), FEBS J., 273, 2110-2126.
[Subramanya 2009] Subramanya, S.; Hardin, C.F.; Steverding, D.; Mensa-Wilmot, K. Glycosylphosphatidylinositol-specific phospholipase C regulates transferrin endocytosis in the African trypanosome (2009), Biochem. J., 417, 685-694.
[Mueller 2008] Mueller, G.; Wied, S.; Jung, C.; Over, S. Hydrogen peroxide-induced translocation of glycolipid-anchored (c)AMP-hydrolases to lipid droplets mediates inhibition of lipolysis in rat adipocytes (2008), Br. J. Pharmacol., 154, 901-913.
[Subramanya 2010] Subramanya, S.; Armah, D.A.; Mensa-Wilmot, K. Trypanosoma brucei: reduction of GPI-phospholipase C protein during differentiation is dependent on replication of newly transformed cells (2010), Exp. Parasitol., 125, 222-229.
[Davies 2010] Davies, A.; Kadurin, I.; Alvarez-Laviada, A.; Douglas, L.; Nieto-Rostro, M.; Bauer, C.S.; Pratt, W.S.; Dolphin, A.C. The alpha2delta subunits of voltage-gated calcium channels form GPI-anchored proteins, a posttranslational modification essential for function (2010), Proc. Natl. Acad. Sci. USA, 107, 1654-1659.
[Xing 2010] Xing, Y.; Gu, Y.; Xu, L.C.; Siedlecki, C.A.; Donahue, H.J.; You, J. Effects of membrane cholesterol depletion and GPI-anchored protein reduction on osteoblastic mechanotransduction (2010), J. Cell. Physiol., 226, 2350,235-9.
[Sunter 2013] Sunter, J.; Webb, H.; Carrington, M. Determinants of GPI-PLC localisation to the flagellum and access to GPI-anchored substrates in trypanosomes (2013), PLoS Pathog., 9, e1003566.
[Van Veen 2017] Van Veen, M.; Matas-Rico, E.; van de Wetering, K.; Leyton-Puig, D.; Kedziora, K.; de Lorenzi, V.; Stijf-Bultsma, Y.; van den Broek, B.; Jalink, K.; Sidenius, N.; Perrakis, A.; Moolenaar, W. Negative regulation of urokinase receptor activity by a GPI-specific phospholipase C in breast cancer cells (2017), eLife, 6, e23649 .